PIP5K1B (Homo sapiens): relations recorded in Comparative Toxicogenomics Database
This database curates links between chemicals and genes. Its gene-to-gene pairs are inferred by rule, often only because both genes are linked to the same chemical, so the cited papers may not show a direct effect.

PIP5K1B has its expression controlled by NOG [PMID 27188386].
PIP5K1B is affected by 17beta-estradiol [PMID 19619570, 19687787, 20660070]; 2,3,7,8-tetrachlorodibenzodioxine [PMID 19619570, 32109520]; 4,4'-sulfonyldiphenol [PMID 31601247]; CGP 52608 [PMID 28238834]; FREE Fe [PMID 20368581]; Iron [PMID 20368581]; Vitamin D metabolite [PMID 20368581]; aflatoxin B1 [PMID 21641981, 27153756, 30157460]; all-trans-retinoic acid [PMID 21934132]; arsenite(3-) [PMID 22959463]; azathioprine [PMID 22623647]; benzo[a]pyrene [PMID 20106945, 21632981, 26238291, 27901495, 30157460]; bisphenol A [PMID 31601247]; cadmium dichloride [PMID 12634122]; cyclosporin A [PMID 20106945, 25562108]; dichromium trioxide [PMID 12634122]; dicrotophos [PMID 28302478]; dorsomorphin [PMID 27188386]; doxorubicin [PMID 29803840]; fulvestrant [PMID 31601247]; lead diacetate [PMID 12634122]; leflunomide [PMID 28988120]; methylmercury chloride [PMID 28001369]; nickel atom [PMID 25583101]; paracetamol [PMID 22230336].
PIP5K1B is affected by progesterone [PMID 19687787, 20660070]; quercetin [PMID 21632981]; silicon dioxide [PMID 25351596]; sodium arsenite [PMID 12634122]; sulforaphane [PMID 31838189]; sunitinib [PMID 31533062]; triadimefon [PMID 26705709]; trichostatin A [PMID 24935251, 26272509, 27188386]; valproic acid [PMID 23179753, 26272509, 27188386].
PIP5K1B is in a complex with RORA.